Role of Wnt/Beta-catenin signalling in gut tube patterning
The Canonical Wnt Pathway as a Key Regulator in Liver Development, Differentiation and Homeostatic Renewal. Sebastian L. Wild, et al. Genes (Basel). 2020 Oct;11(10):1163. PMC7599793, F3

Role of Wnt/β-catenin signalling in gut tube patterning. After gastrulation, the definitive endoderm (DE) forms into the primitive gut tube along the anterior–posterior axis. This gives rise to the foregut, midgut and hindgut domains. Wnt/β-catenin signalling acts by inducing midgut and hindgut development in the posterior axis. Foregut formation occurs when Wnt antagonists secreted from the anterior endoderm suppress Wnt/β-catenin signalling, allowing for subsequent liver development.

Candidate Homo sapiens genes, from OCR of the figure and alias matching: SMN1, LARGE1, WNT1, WNT5A, WNT6, WNT7A, WNT8A, WNT8B, WNT10B, WNT2B, WNT16, WNT2, WNT3, WNT7B, WNT11, WNT9A, WNT9B, WNT4, WNT10A, WNT5B, WNT3A, CTNNB1
